Organism: Homo sapiens
Source: Almen2009, classes

Members (4):
- RAET1E, RAET1G, ULBP1, ULBP2

Category: Ligand;NKG2DL